1-Methyl-4-phenyl-1,2,3,6-tetrahydropyridine
Macaca fascicularis, Comparative Toxicogenomics Database, MeSH D015632

1-Methyl-4-phenyl-1,2,3,6-tetrahydropyridine results in increased expression of mRNA:
- ADORA2A (PMID 16739115)
- DRD2 (PMID 15514976)
- PDYN (PMID 9930741)
- PENK (PMID 16127720)

1-Methyl-4-phenyl-1,2,3,6-tetrahydropyridine results in decreased expression of protein:
- DRD3 (PMID 12740572)
- SLC6A3 (PMID 15514976)
- SLC6A4 (PMID 20882603)
- TH (PMID 16029219)

1-Methyl-4-phenyl-1,2,3,6-tetrahydropyridine results in decreased expression of mRNA:
- DRD1 (PMID 15514976)
- PDYN (PMID 16950226)

1-Methyl-4-phenyl-1,2,3,6-tetrahydropyridine affects the localization of protein:
- DRD1 (PMID 17350277)

1-Methyl-4-phenyl-1,2,3,6-tetrahydropyridine affects the expression of protein:
- DRD2 (PMID 1780015)

1-Methyl-4-phenyl-1,2,3,6-tetrahydropyridine results in increased expression of protein:
- DRD2 (PMID 15514976)

Interactions in context:
- [benserazide, levodopa drug combination co-treated with 1-Methyl-4-phenyl-1,2,3,6-tetrahydropyridine] results in decreased expression of BDNF protein (PMID 20014115)
- [1-Methyl-4-phenyl-1,2,3,6-tetrahydropyridine co-treated with Levodopa] results in increased expression of DRD1 protein (PMID 15514976)
- Levodopa inhibits the reaction [1-Methyl-4-phenyl-1,2,3,6-tetrahydropyridine results in increased expression of DRD2 mRNA] (PMID 8915594)
- [1-Methyl-4-phenyl-1,2,3,6-tetrahydropyridine co-treated with Levodopa] results in increased expression of DRD3 protein (PMID 12740572)
- [1-Methyl-4-phenyl-1,2,3,6-tetrahydropyridine co-treated with Levodopa] results in increased expression of GRM5 mRNA (PMID 20132464)
- [1-Methyl-4-phenyl-1,2,3,6-tetrahydropyridine co-treated with Levodopa] results in increased expression of GRM5 protein (PMID 20132464)
- Cabergoline inhibits the reaction [1-Methyl-4-phenyl-1,2,3,6-tetrahydropyridine results in increased expression of PDYN mRNA] (PMID 9930741)
- Levodopa inhibits the reaction [1-Methyl-4-phenyl-1,2,3,6-tetrahydropyridine results in decreased expression of PDYN mRNA] (PMID 16950226)
- SK&F 82958 promotes the reaction [1-Methyl-4-phenyl-1,2,3,6-tetrahydropyridine results in increased expression of PDYN mRNA] (PMID 9930741)
- [Levodopa co-treated with besonprodil] inhibits the reaction [1-Methyl-4-phenyl-1,2,3,6-tetrahydropyridine results in increased expression of PENK mRNA] (PMID 16127720)
- Levodopa inhibits the reaction [1-Methyl-4-phenyl-1,2,3,6-tetrahydropyridine results in increased expression of PENK mRNA] (PMID 16950226)
